Cell Envelope Biosynthesis, Biosynthesis of L glycero D manno heptose, Hep in Pseudomonas putida KT2440
Subsystem of iJN1463, a genome-scale metabolic model of Pseudomonas putida KT2440. It holds 5 reactions and 4 genes.

- Sedoheptulose 7-phosphate → D-Glycero-D-manno-heptose 7-phosphate in the cytosol. Sedoheptulose 7-phosphate isomerase (EC 5.3.1.28), encoded by diaA. KEGG R05645, R09768; MetaNetX MNXR139387.
- ATP + D-Glycero-D-manno-heptose 7-phosphate → ADP + D-Glycero-D-manno-heptose 1,7-bisphosphate + H+ in the cytosol. D-glycero-D-manno-heptose 7-phosphate kinase, encoded by hldE. MetaNetX MNXR143147.
- D-Glycero-D-manno-heptose 1,7-bisphosphate + H2O → D-Glycero-D-manno-heptose 1-phosphate + Phosphate in the cytosol. D-glycero-D-manno-heptose 1,7-bisphosphate phosphatase, encoded by gmhB. MetaNetX MNXR100380.
- ATP + D-Glycero-D-manno-heptose 1-phosphate + H+ → ADP-D-glycero-D-manno-heptose + Diphosphate in the cytosol. D-glycero-D-manno-hepose 1-phosphate adenyltransferase (EC 2.7.7.70), encoded by hldE. Rhea 27468, 27466; KEGG R05644; MetaNetX MNXR100378.
- ADP-D-glycero-D-manno-heptose → ADP-L-glycero-D-manno-heptose in the cytosol. ADP-D-glycero-D-manno-heptose epimerase (EC 5.1.3.20), encoded by PP_0501. Rhea 17579, 17578; KEGG R05176; MetaNetX MNXR95551.